Regulon: CtsR regulon
Species: Streptococcus sanguinis SK36
Database: RegPrecise 3
Biological process: Heat shock response
Effector: Heat shock
Regulator family: CtsR
Regulator locus tag: SSA_2200
Regulog: CtsR - Streptococcaceae
Regulator type: Transcription factor
Regulation mode: repressor
Size: 6 genes in 4 operons
Method: comparative genomics reconstruction; positions are relative to the first gene's start codon

Regulated operons:
Operon ctsR-clpC
  Site: TTAGTCAAAGATAGTCAATGTTAG at -77 (score -0.2)
  ctsR (SSA_2200): Stress and heat shock response transcriptional regulator CtsR, CtsR family
  clpC (SSA_2199): ATP-dependent Clp protease ATP-binding subunit ClpC
Operon clpP
  Site: TTCTATTTGACCTTTTTTGACCAA at -103 (score 6.6)
  clpP (SSA_1731): ATP-dependent Clp protease proteolytic subunit (EC 3.4.21.92)
Operon clpE
  Site: AAAACTTTGACTATTTTTGACCTT at -73 (score 6.2)
  clpE (SSA_0669): ATP-dependent Clp protease, ATP-binding subunit ClpE
Operon groS-groL
  Site: TTTTTCTTGACTATTTCTGACCAA at -97 (score 6.8)
  groS (SSA_0225): Heat shock protein 60 family co-chaperone GroES
  groL (SSA_0226): Heat shock protein 60 family chaperone GroEL
